Reaction: 2-aminopurine (MNXM1100672) + O2 (MNXM735438) + H2O (WATER) = 2-Amino-7,9-dihydropurin-8-one (MNXM165671) + H2O2 (MNXM732620)
Not balanced or not checked.
Compounds:
- 2-aminopurine (MNXM1100672; chebi:479072), C5H5N5, charge 0, SMILES NC1=NC=C2N=CNC2=N1
- O2 (MNXM735438; chebi:15379), O2, charge 0, SMILES O=O
- H2O (WATER; mnx:WATER), H2O, charge 0, SMILES [H]O[H]
- 2-Amino-7,9-dihydropurin-8-one (MNXM165671; sabiorkM:27146)
- H2O2 (MNXM732620; chebi:16240), H2O2, charge 0, SMILES [H]OO[H]

The same reaction in each source database:
- SABIO-RK: H2O + O2 + 2-Aminopurine = H2O2 + 2-Amino-7,9-dihydropurin-8-one

Names: xanthine oxidase
EC numbers: 1.17.3.2 (xanthine oxidase)
Source identifiers: SABIO-RK 11890
MetaNetX MNXR130887
